Pathway: tricarboxylic acid cycle
Organism: Jannaschia sp. (strain CCS1)

Class: Carbohydrate metabolism

Sub-pathway: succinate from succinyl-CoA (ligase route)
Step 1 of 1: Succinate--CoA ligase [ADP-forming] subunit beta, gene sucC (Jann_0821), UniProt Q28U74, EC 6.2.1.5
  succinyl-CoA + ADP + phosphate => succinate + ATP + CoA [RHEA:17661]
  succinyl-CoA + GDP + phosphate => GTP + succinate + CoA [RHEA:22120]
  Cofactors: Mg(2+)
  Function: Succinyl-CoA synthetase functions in the citric acid cycle (TCA), coupling the hydrolysis of succinyl-CoA to the synthesis of either ATP or GTP and thus represents the only step of substrate-level phosphorylation in the TCA. The beta subunit provides nucleotide specificity of the enzyme and binds the substrate succinate, while the binding sites for coenzyme A and phosphate are found in the alpha subunit.
  Evidence for the pathway: by sequence model
